MLP1 (SGD:S000001803)
GO-CAM causal activity model. Organism: Saccharomyces cerevisiae S288C.

Annotated activities:
- MLP1 has mRNA binding [PMID 23222640]
- MLP1 acts in protein import into nucleus [PMID 10085285]
- MLP1 acts in telomere tethering at nuclear periphery [PMID 10638763]
- MLP1 acts in negative regulation of protein import into nucleus during spindle assembly checkpoint (input PHO4) [PMID 23177738]
- MLP1 acts in poly(A)+ mRNA export from nucleus [PMID 21036941]
- MLP1 acts in nuclear mRNA surveillance [PMID 14718167]
- MLP1 acts in protein localization to nuclear pore [PMID 19933151]
- MLP1 has promoter-terminator loop anchoring activity [PMID 19933151]
- MLP1 has ribonucleoprotein complex binding; input MLP2 [PMID 15692572]
- MLP1 has ribonucleoprotein complex binding [PMID 15692572]
Other statements:
- MLP1 (located in nuclear envelope) [PMID 10085285]
- MLP1 (located in nucleoplasm) [PMID 10085285]
- MLP1 (part of nuclear pore nuclear basket) [PMID 24152732]